Organism: Homo sapiens
Source: HGNC, mainclass

Members (17):
B4GALNT1, B4GALNT2, B4GALNT3, B4GALNT4, B4GALT1, B4GALT2, B4GALT3, B4GALT4, B4GALT5, B4GALT6, B4GALT7, CHPF, CHPF2, CHSY1, CHSY3, CSGALNACT1, CSGALNACT2

Category: Beta 4-glycosyltransferases